Olfr25 (MGI:MGI:109310)
GO-CAM causal activity model. Organism: Mus musculus.

Annotated activities:
- Or8c9 acts causally upstream of or within sensory perception of smell [sequence alignment: PMID 14611657]
- Or8c9 acts causally upstream of or within G protein-coupled receptor signaling pathway [sequence alignment: PMID 14611657]
- Or8c9 has olfactory receptor activity [sequence alignment: PMID 14611657]
Other statements:
- Or8c9 (located in membrane) [sequence alignment: PMID 14611657]